EC 1.3.5.6, 9,9'-dicis-zeta-carotene desaturase (SABIO-RK enzyme)
Other names: 9,9'-dicis-zeta-corotene:quinone oxidoreductase; zeta-carotene desaturase; ZDS
Class: Oxidoreductases > Acting on the CH-CH group of donors > With a quinone or related compound as acceptor

Reactions measured:
- Neurosporene + Decylplastoquinone <-> Lycopene + Decylplastoquinol
- zeta-Carotene + 2 Decylplastoquinone <-> Lycopene + 2 Decylplastoquinol